# Glycogen synthase-glycogenin complex, GYG2-GYS2 variant
Organism: Homo sapiens
Complex Portal accession: CPX-26494
Also called: GYS2-GYG2 complex,; GYG-GYS complex
Assembly: Heterooctamer

Glycogen synthase complex which extends the oligosaccharide chain formed by homodimeric glycogenin (GYG) glycosyltransferase. GYG initiates glucose polymerization by catalyzing the formation of a short alpha (1,4)-glucosyl chain which it covalently attaches via auto-glucosylation to form a glucose 1-O-tyrosyl linkage to Tyr-195 This primer glucose chain of 8-12 residues is then further elongated by the GYG-GYS complex, successively adding alpha-1,4-linked glucose residues to the nonreducing end of the polysaccharide chain, using UDP-glucose as the sugar donor with the release of UDP after which, GYG and GYS dissociate.

Properties: GYS2 forms a dimer of dimers with two major interfaces, both a tetrameric and a dimeric regulatory interface. A molecule of GYG2 binds to each corner of the GYS2 homotetramer. The activity of GYS is regulated posttranslationally by two mechanisms: activation by the effector Glucose-6-phosphate and inhibition by reversible phosphorylation at its N and C termini. Phosphorylations of specific residues are sensed by different arginine clusters, locking the GYS2 tetramer in an inhibited state via intersubunit interactions. Glucose-6-phosphate promotes a conformational change by disrupting these interactions and increases the flexibility of GYS2, which then becomes catalytically competent when the sugar donor UDP-glucose binds.

Gene Ontology: catalytic complex (GO:1902494); alpha-1,4-glucan glucosyltransferase (UDP-glucose donor) activity (GO:0004373); glycogen biosynthetic process (GO:0005978)

Components:
- GYG2 (Glycogenin-2, UniProt O15488), 4 copies
- GYS2 (Glycogen [starch] synthase, liver, UniProt P54840), 4 copies

EC: 2.4.1.11
Rhea reactions: RHEA:18549
Reactome: R-HSA-3322031
Evidence: biological system reconstruction evidence based on paralogy evidence used in manual assertion (ECO:0005546)
References: PMID 35835870